Organism: Homo sapiens

Complexes listed under this subunit:
- [this subunit] x2 [PDB; PDB:7yqe]

Subunit: KISS1R